# protein mono-ADP-ribosyltransferase 16
KEGG ortholog K00774
Symbol: PARP16
EC: 2.4.2.-

## Functional classification
- KEGG Orthology (KO) > Not Included in Pathway or Brite > Unclassified: metabolism > Enzymes with EC numbers

## Genes in model organisms
- Homo sapiens (human): PARP16
- Mus musculus (house mouse): Parp16
- Drosophila melanogaster (fruit fly): Parp16
- Rattus norvegicus (rat): Parp16
- Danio rerio (zebrafish): parp16

## Cross-references
- GO: 1990404

## References
- Rouleau M et al. PARP inhibition: PARP1 and beyond. Nat Rev Cancer 10:293-301 (2010) PMID:20200537
- Kleine H et al. Substrate-assisted catalysis by PARP10 limits its activity to mono-ADP-ribosylation. Mol Cell 32:57-69 (2008) PMID:18851833
